Pathway: lipoprotein biosynthesis (diacylglyceryl transfer)
Organism: Paraburkholderia xenovorans (strain LB400)

Class: Protein modification

Member: Phosphatidylglycerol--prolipoprotein diacylglyceryl transferase, gene lgt (Bxeno_A0818), UniProt Q143Y3, EC 2.5.1.145
  L-cysteinyl-[prolipoprotein] + a 1,2-diacyl-sn-glycero-3-phospho-(1'-sn-glycerol) = an S-1,2-diacyl-sn-glyceryl-L-cysteinyl-[prolipoprotein] + sn-glycerol 1-phosphate + H(+) [RHEA:56712]
  Location: Cell inner membrane; Multi-pass membrane protein
  Evidence for the pathway: by sequence model
